A drug

[Properties]
* Formula: C21H36O4
* Exact mass: 352.2614
* Mol weight: 352.51

[Efficacy]
* Bronchodilator

The drug described above: Doxaprost (USAN/INN)
KEGG drug D03897

[Comment]
* Prostaglandin E1 (PGE1) analog

[Cross-references]
* CAS: 51953-95-8
* PubChem: 17397981
* LigandBox: D03897
